(8S)-3',8-cyclo-7,8-dihydroguanosine 5'-triphosphate(4-) (Homo sapiens): relations recorded in HumanCyc
The pairs below are inferred automatically from reactions and complexes. Any citations are for those, not for the pair itself.

(8S)-3',8-cyclo-7,8-dihydroguanosine 5'-triphosphate(4-) is produced from S-adenosyl-L-methionine zwitterion; hydrogen donor.
(8S)-3',8-cyclo-7,8-dihydroguanosine 5'-triphosphate(4-) is used to produce precursor Z(1-).